Propanil: biotransformation pathway (enviPath, EAWAG-SOIL)

Propanil rapidly degraded in aerobic soil, degradation proceeded via hydrolysis to yield 3,4-DCA. Oxidation of the amine group occurred to form 3,4 dichloronitrobenzene and 3,3′,4,4′-tetrachloroazobenzene and other minor products. Degradates were incorporated into the soil organic matter (bound residues) and subsequently mineralised to CO2.In Pavia soil, 3.4 DCA and DCNB, were found at least at 2 subsequent time points at level (>10%), thus they are both relevant. DCA max at 2d (65.2%), it is found at 7% at 30d; DCNB max 18.1% at17d , it is found at 17.4% at 30 d.